# Transporters (part 3 of 4)
KEGG BRITE hierarchy ko02000

## Solute carrier family (SLC)
  K08228 SLC43A1; MFS transporter, LAT3 family, solute carrier family 43, member 1
  K08229 SLC43A2; MFS transporter, LAT3 family, solute carrier family 43, member 2
  K08230 SLC43A3; MFS transporter, LAT3 family, solute carrier family 43, member 3
SLC44: Choline-like transporter
  K06515 SLC44A1, CD92; solute carrier family 44 (choline transporter-like protein), member 1
  K15377 SLC44A2_4_5; solute carrier family 44 (choline transporter-like protein), member 2/4/5
  K15282 SLC44A3; solute carrier family 44 (choline transporter-like protein), member 3
SLC45: H+/sugar cotransporter
  K15378 SLC45A1_2_4; solute carrier family 45, member 1/2/4
  K15379 SLC45A3; solute carrier family 45, member 3
SLC46: Folate transporter
  K14613 SLC46A1; MFS transporter, PCFT/HCP family, solute carrier family 46 (folate transporter), member 1
  K14614 SLC46A2; MFS transporter, PCFT/HCP family, solute carrier family 46 (thymic stromal cotransporter), member 2
  K20840 SLC46A3; MFS transporter, PCFT/HCP family, solute carrier family 46, member 3
SLC47: Multidrug and toxin extrusion (MATE) family
  K03327 SLC47A, MATE, DTX; MATE family, multidrug and toxin extrusion protein
  K26938 MATE; MATE family, citrate exporter
  K18908 mepA; MATE family, multidrug efflux pump
  K26939 norM, mdtK; MATE family, multidrug efflux pump
  K26937 dinF, mepA, vmrA; MATE family, multidrug efflux pump
SLC48: Heme transporter
  K15380 SLC48A1, HRG1; solute carrier family 48 (heme transporter), member 1
SLC49: FLVCR-related transporter
  K08220 FLVCR, SLC49A1_2; MFS transporter, FLVCR family, feline leukemia virus subgroup C receptor-related protein
  K15381 DIRC2, SLC49A3; MFS transporter, FLVCR family, disrupted in renal carcinoma protein 2
  K12306 MSFD7, SLC49A4; MFS transporter, FLVCR family, MFS-domain-containing protein 7
SLC50: Sugar efflux transporter
  K15382 SLC50A, SWEET; solute carrier family 50 (sugar transporter)
SLC51: Transporter of steroid-derived molecules
  K14360 OSTALPHA, OSTA, SLC51A1; organic solute transporter subunit alpha
  K14361 OSTBETA, OSTB, SLC51A2; organic solute transporter subunit beta
  K28788 TMEM184, SLC51C; transmembrane protein 184
SLC52: Riboflavin transporter
  K22117 SLC52A1_2, RFT1_3; riboflavin transporter 1/3
  K14620 SLC52A3, RFT2; riboflavin transporter 2
SLC54: Mitochondrial pyruvate carrier
  K22138 MPC1; mitochondrial pyruvate carrier 1
  K22139 MPC2; mitochondrial pyruvate carrier 2
SLC55: Mitochondrial cation/proton exchanger
  K17800 LETM1, MDM38, SLC55A1; mitochondrial proton/calcium exchanger protein
  K28790 LETM2, SLC55A2; LETM1 domain-containing protein LETM2, mitochondrial
  K28791 LETMD1, SLC55A3, HCCR; LETM1 domain-containing protein LETMD1
SLC56: Sideroflexin
  K23500 SFXN1_3; sideroflexin-1/3
  K23501 SFXN2; sideroflexin-2
  K23502 SFXN4; sideroflexin-4
  K23503 SFXN5; sideroflexin-5
SLC57: NiPA-like magnesium transporter
  K19364 NIPA1, SLC57A1; magnesium transporter NIPA1
  K22733 NIPA, SLC57A2S; magnesium transporter
SLC58: MagT-like magnesium transporter
  K19478 MAGT1, TUSC3; dolichyl-diphosphooligosaccharide---protein glycosyltransferase subunit MAGT1/TUSC3
  K12669 OST3_6; dolichyl-diphosphooligosaccharide---protein glycosyltransferase subunit 3/6
SLC60: Glucose transporter
  K28753 SLC60A1, MFSD4A; MFS transporter, FHS family, solute carrier family 60, member 1
  K08175 SLC60A2, MFSD4B, NAGLT1; MFS transporter, FHS family, solute carrier family 60 (Na+ dependent glucose transporter), member 2
SLC62: Pyrophosphate transporter
  K22734 ANKH, SLC62A1; progressive ankylosis protein
SLC65: NPC-type cholesterol transporter
  K12385 NPC1; Niemann-Pick C1 protein
  K14461 NPC1L1; Niemann-Pick C1-like protein 1
SLC66: Lysosomal lysine-arginine transporter
  K23678 PQLC2, SLC66A1, LAAT1; solute carrier family 66 (lysosomal lysine-arginine transporter), member 1
  K23679 PQLC1, SLC66A2; solute carrier family 66, member 2
  K23680 PQLC3, SLC66A3; solute carrier family 66, member 3
SLC67: Organic cation transporter-like
  K08214 SLC67A1, SLC22A18; MFS transporter, DHA1 family, solute carrier family 67, member 1
  K28667 SLC67A2, MFSD9; MFS transporter, DHA1 family, solute carrier family 67, member 2

## Major facilitator superfamily (MFS)
Sugar transporters
  Sugar porter (SP) family [TC:2.A.1.1]
    K08137 galP; MFS transporter, SP family, galactose:H+ symporter
    K02100 araE; MFS transporter, SP family, arabinose:H+ symporter
    K08138 xylE; MFS transporter, SP family, xylose:H+ symportor
    K13854 K13854, glf; MFS transporter, SP family, glucose uniporter
    K24193 STP; MFS transporter, SP family, sugar:H+ symporter
    K08139 HXT; MFS transporter, SP family, sugar:H+ symporter
    K08141 MAL; MFS transporter, SP family, general alpha glucoside:H+ symporter
    K06609 iolT; MFS transporter, SP family, major inositol transporter
    K06610 iolF; MFS transporter, SP family, inositol transporter
    K07299 SLC2A1, GLUT1; MFS transporter, SP family, solute carrier family 2 (facilitated glucose transporter), member 1
    K07593 SLC2A2, GLUT2; MFS transporter, SP family, solute carrier family 2 (facilitated glucose transporter), member 2
    K08142 SLC2A3, GLUT3; MFS transporter, SP family, solute carrier family 2 (facilitated glucose transporter), member 3
    K07191 SLC2A4, GLUT4; MFS transporter, SP family, solute carrier family 2 (facilitated glucose transporter), member 4
    K08143 SLC2A5, GLUT5; MFS transporter, SP family, solute carrier family 2 (facilitated glucose/fructose transporter), member 5
    K08144 SLC2A6, GLUT6; MFS transporter, SP family, solute carrier family 2 (facilitated glucose transporter), member 6
    K12201 SLC2A7, GLUT7; MFS transporter, SP family, solute carrier family 2 (facilitated glucose/fructose transporter), member 7
    K08145 SLC2A8, GLUT8; MFS transporter, SP family, solute carrier family 2 (facilitated glucose transporter), member 8
    K08146 SLC2A9, GLUT9; MFS transporter, SP family, solute carrier family 2 (facilitated glucose transporter), member 9
    K08147 SLC2A10, GLUT10; MFS transporter, SP family, solute carrier family 2 (facilitated glucose transporter), member 10
    K08148 SLC2A11, GLUT11; MFS transporter, SP family, solute carrier family 2 (facilitated glucose transporter), member 11
    K08149 SLC2A12, GLUT12; MFS transporter, SP family, solute carrier family 2 (facilitated glucose transporter), member 12
    K08150 SLC2A13, ITR; MFS transporter, SP family, solute carrier family 2 (myo-inositol transporter), member 13
    K03444 ERD6, ESL1; MFS transporter, SP family, ERD6-like sugar transporter
    K14258 TRET1; facilitated trehalose transporter
  Oligosaccharide:H+ symporter (OHS) family [TC:2.A.1.5]
    K02532 lacY; MFS transporter, OHS family, lactose permease
  Fucose:H+ symporter (FHS) family [TC:2.A.1.7]
    K02429 fucP, deoP, nagP, agaP; MFS transporter, FHS family, fucose-galactose-glucose:H+ symporter family protein
    K08174 glcP; MFS transporter, FHS family, glucose/mannose:H+ symporter
    K06141 tsgA, gutS; MFS transporter, TsgA protein
    K28753 SLC60A1, MFSD4A; MFS transporter, FHS family, solute carrier family 60, member 1
    K08175 SLC60A2, MFSD4B, NAGLT1; MFS transporter, FHS family, solute carrier family 60 (Na+ dependent glucose transporter), member 2
  Sugar efflux transporter (SET) [TC:2.A.1.20]
    K03291 MFS.SET; MFS transporter, SET family, sugar efflux transporter
  Nucleoside:H+ symporter (NHS) family [TC:2.A.1.10]
    K03289 nupG; MFS transporter, NHS family, nucleoside permease
    K11537 xapB; MFS transporter, NHS family, xanthosine permease
  N-Acetylglucosamine transporter (NAG-T) family [TC:2.A.1.58]
    K26151 MFSD11; MFS transporter, NAG-T family, sugar:H+ symporter
    K28755 UNC93A; MFS transporter, NAG-T family, unc-93 homolog A
    K26150 UNC93B; MFS transporter, NAG-T family, unc-93 homolog B
Organic acid transporters
  Metabolite:H+ symporter (MHS) family [TC:2.A.1.6]
    K03288 citA, tcuC; MFS transporter, MHS family, citrate/tricarballylate:H+ symporter
    K03761 kgtP; MFS transporter, MHS family, alpha-ketoglutarate permease
    K02625 pcaT; MFS transporter, MHS family, dicarboxylic acid transporter PcaT
    K03762 proP; MFS transporter, MHS family, proline/betaine transporter
    K08172 shiA; MFS transporter, MHS family, shikimate and dehydroshikimate transport protein
    K08173 ydfJ; MFS transporter, MHS family, metabolite:H+ symporter
  Oxalate:formate antiporter (OFA) family [TC:2.A.1.11]
    K08177 oxlT; MFS transporter, OFA family, oxalate/formate antiporter
  Sialate:H+ symporter (SHS) family [TC:2.A.1.12]
    K03290 nanT; MFS transporter, SHS family, sialic acid transporter
    K08178 JEN; MFS transporter, SHS family, lactate transporter
  Monocarboxylate transporter (MCT) family [TC:2.A.1.13]
    K08179 SLC16A1; MFS transporter, MCT family, solute carrier family 16 (monocarboxylic acid transporters), member 1
    K08231 SLC16A2; MFS transporter, MCT family, solute carrier family 16 (monocarboxylic acid transporters), member 2
    K08180 SLC16A3; MFS transporter, MCT family, solute carrier family 16 (monocarboxylic acid transporters), member 3
    K08181 SLC16A4; MFS transporter, MCT family, solute carrier family 16 (monocarboxylic acid transporters), member 4
    K08182 SLC16A5; MFS transporter, MCT family, solute carrier family 16 (monocarboxylic acid transporters), member 5
    K08183 SLC16A6; MFS transporter, MCT family, solute carrier family 16 (monocarboxylic acid transporters), member 6
    K08184 SLC16A7; MFS transporter, MCT family, solute carrier family 16 (monocarboxylic acid transporters), member 7
    K08185 SLC16A8; MFS transporter, MCT family, solute carrier family 16 (monocarboxylic acid transporters), member 8
    K08186 SLC16A9; MFS transporter, MCT family, solute carrier family 16 (monocarboxylic acid transporters), member 9
    K08187 SLC16A10; MFS transporter, MCT family, solute carrier family 16 (monocarboxylic acid transporters), member 10
    K08188 SLC16A11; MFS transporter, MCT family, solute carrier family 16 (monocarboxylic acid transporters), member 11
    K11810 SLC16A12; MFS transporter, MCT family, solute carrier family 16 (monocarboxylic acid transporters), member 12
    K08189 SLC16A13; MFS transporter, MCT family, solute carrier family 16 (monocarboxylic acid transporters), member 13
    K08190 SLC16A14; MFS transporter, MCT family, solute carrier family 16 (monocarboxylic acid transporters), member 14
    K23630 ASAE; MFS transporter, MCT family, aspergillic acid transporter
  Anion:cation symporter (ACS) family [TC:2.A.1.14]
    K03535 gudP; MFS transporter, ACS family, glucarate transporter
    K08191 exuT; MFS transporter, ACS family, aldohexuronate transporter
    K13021 ttuB; MFS transporter, ACS family, tartrate transporter
    K08192 DAL5; MFS transporter, ACS family, DAL5 transporter family protein
    K18070 pht1, ophD; MFS transporter, ACS family, phthalate transporter
    K08194 dgoT; MFS transporter, ACS family, D-galactonate transporter
    K02511 hpaX; MFS transporter, ACS family, 4-hydroxyphenylacetate permease
    K29043 VHT1; MFS transporter, ACS family, vitamin H transporter
    K12299 garP; MFS transporter, ACS family, probable galactarate transporter
    K03448 FEN2, LIZ1; MFS transporter, ACS family, pantothenate transporter
    K23016 lgoT; MFS transporter, ACS family, L-galactonate transporter
    K26580 rhmT; MFS transporter, ACS family, inner membrane transport protein
    K12300 SLC17A1S; MFS transporter, ACS family, solute carrier family 17 (sodium-dependent inorganic phosphate cotransporter), member 1/2/3/4
    K12301 SLC17A5; MFS transporter, ACS family, solute carrier family 17 (sodium-dependent inorganic phosphate cotransporter), member 5
    K12302 SLC17A6_7_8; MFS transporter, ACS family, solute carrier family 17 (sodium-dependent inorganic phosphate cotransporter), member 6/7/8
    K12303 SLC17A9; MFS transporter, ACS family, solute carrier family 17 (sodium-dependent inorganic phosphate cotransporter), member 9
    K08193 SLC17A; MFS transporter, ACS family, solute carrier family 17 (sodium-dependent inorganic phosphate cotransporter), other
  Aromatic acid:H+ symporter (AAHS) family [TC:2.A.1.15]
    K08195 pcaK; MFS transporter, AAHS family, 4-hydroxybenzoate transporter
    K05819 mhpT; MFS transporter, AAHS family, 3-hydroxyphenylpropionic acid transporter
    K26748 tfdK; MFS transporter, AAHS family, 2,4-dichlorophenoxyacetate transporter
    K08196 mucK; MFS transporter, AAHS family, cis,cis-muconate transporter
    K05548 benK; MFS transporter, AAHS family, benzoate transport protein
    K26744 vanK; MFS transporter, AAHS family, vanillate permease
    K26749 genK; MFS transporter, AAHS family, 2,5-dihydroxybenzoate transporter
    K26745 ydiM_N; MFS transporter, AAHS family, multidrug transporter
  Cyanate porter (CP) family [TC:2.A.1.17]
    K25494 nimT; MFS transporter, CP family, 2-nitroimidazole transporter
    K03449 MFS.CP; MFS transporter, CP family, cyanate transporter
  Polyol porter (PP) family [TC:2.A.1.18]
    K28818 dalT; MFS transporter, PP family, D-arabinitol transporter
    K28829 rbtT; MFS transporter, PP family, ribitol transporter
    K28830 csbX; MFS transporter, PP family, alpha-ketoglutarate permease
  Organic cation transporter (OCT) family [TC:2.A.1.19]
    K08198 SLC22A1, OCT1; MFS transporter, OCT family, solute carrier family 22 (organic cation transporter), member 1
    K08199 SLC22A2, OCT2; MFS transporter, OCT family, solute carrier family 22 (organic cation transporter), member 2
    K08200 SLC22A3, OCT3; MFS transporter, OCT family, solute carrier family 22 (organic cation transporter), member 3
    K08202 SLC22A4_5_21, OCTN; MFS transporter, OCT family, solute carrier family 22 (organic cation transporter), member 4/5/21
    K08203 SLC22A6, OAT1; MFS transporter, OCT family, solute carrier family 22 (organic anion transporter), member 6
    K08204 SLC22A7, OAT2; MFS transporter, OCT family, solute carrier family 22 (organic anion transporter), member 7
    K08205 SLC22A8, OAT3; MFS transporter, OCT family, solute carrier family 22 (organic anion transporter), member 8
    K08206 SLC22A9S; MFS transporter, OCT family, solute carrier family 22 (organic anion/cation transporter), member 9/10/24/25
    K08207 SLC22A11, OAT4; MFS transporter, OCT family, solute carrier family 22 (organic anion/cation transporter), member 11
    K08208 SLC22A12, URAT1; MFS transporter, OCT family, solute carrier family 22 (organic anion/cation transporter), member 12
    K08209 SLC22A13; MFS transporter, OCT family, solute carrier family 22 (organic cation transporter), member 13
    K08210 SLC22A14; MFS transporter, OCT family, solute carrier family 22 (organic cation transporter), member 14
    K08211 SLC22A15; MFS transporter, OCT family, solute carrier family 22 (organic cation transporter), member 15
    K08212 SLC22A16; MFS transporter, OCT family, solute carrier family 22 (organic cation transporter), member 16
    K08213 SLC22A17; MFS transporter, OCT family, solute carrier family 22 (organic cation transporter), member 17
    K08216 SLC22A20; MFS transporter, OCT family, solute carrier family 22 (organic anion transporter), member 20
    K08215 SLC22A23; MFS transporter, OCT family, solute carrier family 22 (organic anion transporter), member 23
    K28826 CART; MFS transporter, OCT family, carcinine transporter
    K28827 BALAT; MFS transporter, OCT family, beta-alanine transporter
    K08201 OCT; MFS transporter, OCT family, organic cation/carnitine transporter
  Phenylproprionate permease (PPP) family [TC:2.A.1.27]
    K05820 hcaT; MFS transporter, PPP family, 3-phenylpropionic acid transporter
  Vacuolar basic amino acid transporter (V-BAAT) family [TC:2.A.1.48]
    K28669 VBA1_2_4; MFS transporter, V-BAAT family, vacuolar basic amino acid transporter 1/2/4
  L-Amino acid transporter-3 (LAT3) family (SLC43 family) [TC:2.A.1.44]
    K08228 SLC43A1; MFS transporter, LAT3 family, solute carrier family 43, member 1
    K08229 SLC43A2; MFS transporter, LAT3 family, solute carrier family 43, member 2
    K08230 SLC43A3; MFS transporter, LAT3 family, solute carrier family 43, member 3
  Proton coupled folate transporter/heme carrier protein (PCFT/HCP) family [TC:2.A.1.50]
    K14613 SLC46A1; MFS transporter, PCFT/HCP family, solute carrier family 46 (folate transporter), member 1
    K14614 SLC46A2; MFS transporter, PCFT/HCP family, solute carrier family 46 (thymic stromal cotransporter), member 2
  Plant copper uptake porter family [TC:2.A.1.82]
    K28764 CT1; MFS transporter, copper transporter
    K28765 SVOP, SVOPL, SLC22B4_5, NIAP; MFS transporter, synaptic vesicle 2-related protein
    K28762 niaP; MFS transporter, niacin uptake porter
Phosphate and organophosphate transporters
  Phosphate:H+ symporter (PHS) family [TC:2.A.1.9]
    K08176 PHO84; MFS transporter, PHS family, inorganic phosphate transporter
  Organophosphate:Pi antiporter (OPA) family [TC:2.A.1.4]
    K07784 uhpT; MFS transporter, OPA family, hexose phosphate transport protein UhpT
    K11382 pgtP; MFS transporter, OPA family, phosphoglycerate transporter protein
    K02445 glpT; MFS transporter, OPA family, glycerol-3-phosphate transporter
    K07783 uhpC; MFS transporter, OPA family, sugar phosphate sensor protein UhpC
    K13783 SLC37A1_2; MFS transporter, OPA family, solute carrier family 37 (glycerol-3-phosphate transporter), member 1/2
    K03447 SLC37A3; MFS transporter, OPA family, solute carrier family 37 (glycerol-3-phosphate transporter), member 3
    K08171 SLC37A4; MFS transporter, OPA family, solute carrier family 37 (glycerol-6-phosphate transporter), member 4
  1-Arseno-3-phosphoglycerate exporter (APGE) family [TC:2.A.1.83]
    K25223 arsJ; MFS transporter, APGE family, 1-arseno-3-phosphoglycerate exporter
Nitrate/nitrite transporters
  Nitrate/nitrite porter (NNP) family [TC:2.A.1.8]
    K02575 NRT2, narK, nrtP, nasA; MFS transporter, NNP family, nitrate/nitrite transporter
    K10850 narT; MFS transporter, NNP family, putative nitrate transporter
  Proton-dependent oligopeptide transporter (POT/PTR) family [TC:2.A.17]
    K26551 NPF1, NRT1; MFS transporter, POT/PTR family, low-affinity nitrate transporter
    K26552 NPF2, GTR, NRT1; MFS transporter, POT/PTR family, nitrate/chloride/glucosinolate transporter
    K26553 NPF3, NITR, NRT1; MFS transporter, POT/PTR family, nitrite transporter
    K26548 NPF4, NRT1; MFS transporter, POT/PTR family, nitrate transporter
    K26562 NPF5, NRT1, NAET; MFS transporter, POT/PTR family, peptide/nitrate/nicotianamine transporter
    K26549 NPF6, NRT1; MFS transporter, POT/PTR family, nitrate transporter
    K26554 NPF7, NRT1; MFS transporter, POT/PTR family, low-affinity nitrate transporter
Lipid transporters
  Lysophospholipid transporter (LplT) family [TC:2.A.1.42]
    K08227 lplT; MFS transporter, LPLT family, lysophospholipid transporter
  Sphingosine-1-phosphate transporter (Spinster) family [TC:2.A.1.49]
    K23677 SPNS; MFS transporter, Spinster family, sphingosine-1-phosphate transporter
Metal transporters
  Siderophore-iron transporter (SIT) family [TC:2.A.1.16]
    K08197 ARN, SIT1; MFS transporter, SIT family, siderophore-iron:H+ symporter
    K29225 SIT2; MFS transporter, SIT family, siderochrome iron transporter 2
    K29227 MIRA; MFS transporter, SIT family, siderochrome iron transporter A
    K29226 MIRB_D; MFS transporter, SIT family, siderochrome iron transporter B/D
    K29224 MIRC, STR; MFS transporter, SIT family, siderochrome iron transporter C
    K29235 STR3; MFS transporter, SIT family,siderophore transporter 3
    K29236 CRMC; MFS transporter, SIT family, copper-regulated transporter
    K24107 GEX; MFS transporter, SIT family, glutathione exchanger
  Enterobactin (siderophore) exporter (EntS) family [TC:2.A.1.38]
    K08225 entS; MFS transporter, ENTS family, enterobactin (siderophore) exporter
  Nickel resistance (Nre) family [TC:2.A.1.31]
    K07785 nrsD, nreB; MFS transporter, NRE family, putaive nickel resistance protein
  MFS domain-containing protein family [TC:2.A.1.40]
    K24175 MFSD5; MFS transporter, MFS domain-containing protein family, molybdate-anion transporter
  Putative bacteriochlorophyll delivery (BCD) family [TC:2.A.1.41]
    K08226 pucC; MFS transporter, BCD family, chlorophyll transporter
Protein transporters
  Vesicular neurotransmitter transporter (VNT) [TC:2.A.1.22]
    K06258 SV2, SLC22B1_2_3; MFS transporter, VNT family, synaptic vesicle glycoprotein 2
  Peptide-acetyl-CoA transporter (PAT) [TC:2.A.1.25]
    K03372 SLC33A1, ACATN; MFS transporter, PAT family, solute carrier family 33 (acetyl-CoA transportor), member 1 [EC:2.3.1.-]
    K08218 ampG; MFS transporter, PAT family, beta-lactamase induction signal transducer AmpG
  Feline leukemia virus subgroup C receptor (FLVCR) [TC:2.A.1.28]
    K08220 FLVCR, SLC49A1_2; MFS transporter, FLVCR family, feline leukemia virus subgroup C receptor-related protein
    K15381 DIRC2, SLC49A3; MFS transporter, FLVCR family, disrupted in renal carcinoma protein 2
    K12306 MSFD7, SLC49A4; MFS transporter, FLVCR family, MFS-domain-containing protein 7
Drug transporters
  Drug:H+ antiporter-1 (12 spanner) (DHA1) family [TC:2.A.1.2]
    K18552 cmlA, cmlB, floR; MFS transporter, DHA1 family, chloramphenicol/florfenicol resistance protein
    K08151 tetA; MFS transporter, DHA1 family, tetracycline resistance protein
    K08158 MDR1, FLR1, CAF5; MFS transporter, DHA1 family, multidrug resistance protein
    K07552 bcr, tcaB; MFS transporter, DHA1 family, multidrug resistance protein
    K08153 blt; MFS transporter, DHA1 family, multidrug resistance protein
    K08154 emrD; MFS transporter, DHA1 family, 2-module integral membrane pump EmrD
    K19576 norA; MFS transporter, DHA1 family, quinolone resistance protein
    K08156 araJ; MFS transporter, DHA1 family, arabinose polymer utilization protein
    K08159 sotB; MFS transporter, DHA1 family, L-arabinose/isopropyl-beta-D-thiogalactopyranoside export protein
    K08157 TPO1, FLU1; MFS transporter, DHA1 family, spermine/spermidine transporter
    K28027 TPO2_3; MFS transporter, DHA1 family, spermine transporter
    K28028 TPO4; MFS transporter, DHA1 family, putrescine transporter
    K08160 mdfA, cmr; MFS transporter, DHA1 family, multidrug/chloramphenicol efflux transport protein
    K08161 mdtG, pmrA; MFS transporter, DHA1 family, multidrug resistance protein
    K08162 mdtH; MFS transporter, DHA1 family, multidrug resistance protein
    K08163 mdtL; MFS transporter, DHA1 family, multidrug resistance protein
    K18567 pbuE; MFS transporter, DHA1 family, purine base/nucleoside efflux pump
    K03445 nepI; MFS transporter, DHA1 family, purine ribonucleoside efflux pump
    K28666 MFSD14; MFS transporter, DHA1 family, hippocampus abundant transcript protein
    K28507 QDR1_2; MFS transporter, DHA1 family, quinidine resistance protein 1/2
    K18553 cmlR, cmx; MFS transporter, DHA1 family, chloramphenicol resistance protein
    K28508 HOL1; MFS transporter, DHA1 family, high-affinity polyamine transporter
    K28509 AQR1; MFS transporter, DHA1 family, multidrug resistance protein
    K28510 DTR1; MFS transporter, DHA1 family, dityrosine transporter
    K28511 QDR3; MFS transporter, DHA1 family, quinidine resistance protein 3
    K23241 mdtM; MFS transporter, DHA1 family, multidrug resistance protein
    K12307 MSFD8, CLN7; MFS transporter, DHA1 family, ceroid-lipofuscinosis neuronal protein 7
    K28371 punC; MFS transporter, DHA1 family, purine nucleoside transporter
    K19577 ydhP; MFS transporter, DHA1 family, inner membrane transport protein
    K19578 bmr; MFS transporter, DHA1 family, multidrug resistance protein
    K23448 sfaA; MFS transporter, DHA1 family, staphyloferrin A biosynthesis exporter
    K23361 sbnD; MFS transporter, DHA1 family, staphyloferrin B biosynthesis exporter
    K08152 lmrP; MFS transporter, DHA1 family, multidrug resistance protein B
    K08164 ybcL; MFS transporter, DHA1 family, putative efflux transporter
    K08155 SLC18A1_2, VMAT; MFS transporter, DHA1 family, solute carrier family 18 (vesicular amine transporter), member A1/2
    K14636 SLC18A3, VACHT; MFS transporter, DHA1 family, solute carrier family 18 (vesicular acetylcholine transporter), member A3
  Drug:H+ antiporter-2 (14 spanner) (DHA2) family [TC:2.A.1.3]
    K08165 ATR1, ATR2; MFS transporter, DHA2 family, multidrug resistance protein
    K03446 emrB; MFS transporter, DHA2 family, multidrug resistance protein
    K08167 smvA, qacA, lfrA; MFS transporter, DHA2 family, multidrug resistance protein
    K08168 tetB; MFS transporter, DHA2 family, metal-tetracycline-proton antiporter
    K05557 actVA1; MFS transporter, DHA2 family, integral membrane protein
    K19541 lmrA; MFS transporter, DHA2 family, lincomycin resistance protein
    K08166 mmr; MFS transporter, DHA2 family, methylenomycin A resistance protein
    K08169 yebQ; MFS transporter, DHA2 family, multidrug resistance protein
    K08170 norB, norC; MFS transporter, DHA2 family, multidrug resistance protein
    K18326 mdtD; MFS transporter, DHA2 family, multidrug resistance protein
    K28668 VBA3_5, AZR1, SGE1; MFS transporter, DHA2 family, vacuolar basic amino acid transporter / multidrug-resistance protein
    K19542 otrB, tcr; MFS transporter, DHA2 family, tetracycline/oxytetracycline resistance protein
    K18926 lmrB; MFS transporter, DHA2 family, lincomycin resistance protein
    K27247 K27247; MFS transporter, DHA2 family, triacylglyceride efflux pump
    K07786 emrY; MFS transporter, DHA2 family, multidrug resistance protein
    K18934 lmrS; MFS transporter, DHA2 family, multidrug resistance protein
    K19646 fexA_B; MFS transporter, DHA2 family, florfenicol/chloramphenicol resistance protein
    K28059 AMF1; MFS transporter, DHA2 family, low affinity ammonium transporter
    K18935 sdrM; MFS transporter, DHA2 family, multidrug resistance protein
    K18936 mdeA; MFS transporter, DHA2 family, multidrug resistance protein
    K22134 MFS, GLIA; MFS transporter, DHA2 family, multidrug resistance protein
    K29208 K29208; MFS transporter, DHA2 family, siderophore transporter
  Drug:H+ antiporter-3 (12 spanner) (DHA3) [TC:2.A.1.21]
    K08217 mef; MFS transporter, DHA3 family, macrolide efflux protein
    K18833 cmr; MFS transporter, DHA3 family, multidrug efflux protein
    K18215 tetV; MFS transporter, DHA3 family, tetracycline resistance protein
    K19552 bacE; MFS transporter, DHA3 family, bacilysin exporter BacE
    K18214 tetP_A, tet40; MFS transporter, DHA3 family, tetracycline resistance protein
  Putative aromatic compound/drug exporter (ACDE) family [TC:2.A.1.32]
    K08221 yitG, ymfD, yfmO; MFS transporter, ACDE family, multidrug resistance protein
  Fosmidomycin resistance (Fsr) family [TC:2.A.1.35]
    K08223 fsr; MFS transporter, FSR family, fosmidomycin resistance protein
  Acriflavin-sensitivity (YnfM) family [TC:2.A.1.36]
    K08224 ynfM, yybF; MFS transporter, YNFM family, putative membrane transport protein
  Glycerophosphodiester uptake (GlpU) family [TC:2.A.1.52]
    K26602 yihN; MFS transporter, GlpU family, inner membrane protein
  Proteobacterial intraphagosomal amino acid transporter (Pht) family [TC:2.A.1.53]
    K28023 MFSD1; MFS transporter, Pht family, lysosomal dipeptide transporter
Unknown transporters
  Unknown major facilitator-1 (UMF1) [TC:2.A.1.24]
    K06902 UMF1; MFS transporter, UMF1 family
  Unknown major facilitator-2 (UMF2) [TC:2.A.1.26]
    K08219 UMF2; MFS transporter, UMF2 family, putative MFS family transporter protein
  Putative YqgE transporter (YqgE) family [TC:2.A.1.33]
    K08222 yqgE; MFS transporter, YQGE family, putative transporter
  Unknown major facilitator-14 (UMF14) [TC:2.A.1.65]
    K28757 MFSD6, MMR2; MFS transporter, UMF14 family, macrophage MHC class I receptor 2
    K28756 MFSD6L; MFS transporter, UMF14 family, MFSD6L protein
  Others
    K28814 MCH1; MFS transporter, MCT family, probable transporter
    K28815 MCH2_3_4; MFS transporter, MCT family, probable transporter
    K28816 MCH5; MFS transporter, MCT family, riboflavin transporter
    K05373 ybtX, irp8; MFS transporter, putative signal transducer
    K08368 yaaU; MFS transporter, putative metabolite transport protein
    K08369 ydjE; MFS transporter, putative metabolite:H+ symporter

## Phosphotransferase system (PTS)
Enzyme I and HPr
  Enzyme I [TC:8.A.7]
    K08483 ptsI; phosphoenolpyruvate-protein phosphotransferase (PTS system enzyme I) [EC:2.7.3.9]
    K08484 ptsP; phosphotransferase system, enzyme I, PtsP [EC:2.7.3.9]
  Phosphocarrier protein HPr [TC:8.A.8]
    K02784 ptsH; phosphocarrier protein HPr
    K08485 ptsO, npr; phosphocarrier protein NPr
  Multiphosphoryl transfer protein
    K23991 ptsA, fryA; multiphosphoryl transfer protein [EC:2.7.3.9 2.7.1.-]
    K11183 fruB, fpr; multiphosphoryl transfer protein [EC:2.7.1.202]
    K23993 fruB; multiphosphoryl transfer protein [EC:2.7.3.9 2.7.1.202]
Enzyme II [TC:4.A]
  Glucose-specific II component
    K02777 crr; sugar PTS system EIIA component [EC:2.7.1.-]
    K02779 ptsG; glucose PTS system EIICB or EIICBA component [EC:2.7.1.199]
    K02778 ptsGb; glucose PTS system EIIB component [EC:2.7.1.199]
  Glucose-specific II component
    K20118 ptsG, glcA, glcB; glucose PTS system EIICBA or EIICB component [EC:2.7.1.199]
  N-Acetylglucosamine-specific II component
    K02777 crr; sugar PTS system EIIA component [EC:2.7.1.-]
    K02804 nagE; N-acetylglucosamine PTS system EIICBA or EIICB component [EC:2.7.1.193]
    K02803 nagEb; N-acetylglucosamine PTS system EIIB component [EC:2.7.1.193]
  Maltose/glucose-specific II component
    K02777 crr; sugar PTS system EIIA component [EC:2.7.1.-]
    K02791 malX; maltose/glucose PTS system EIICB component [EC:2.7.1.199 2.7.1.208]
  Maltose-specific II component
    K20108 malT; maltose PTS system EIICB or EIICBA component [EC:2.7.1.208]
  D-Glucosamine-specific II component
    K02765 gamP; D-glucosamine PTS system EIICBA component [EC:2.7.1.-]
  Sucrose-specific II component
    K02810 scrA, sacP, sacX, ptsS; sucrose PTS system EIIBCA or EIIBC component [EC:2.7.1.211]
  Beta-glucoside-specific II component
    K02757 bglF, bglP; beta-glucoside PTS system EIICBA component [EC:2.7.1.-]
    K02755 bglFa; beta-glucoside PTS system EIIA component [EC:2.7.1.-]
  Beta-glucoside (arbutin/salicin/cellobiose)-specific II component
    K02777 crr; sugar PTS system EIIA component [EC:2.7.1.-]
    K02753 ascF; beta-glucoside (arbutin/salicin/cellobiose) PTS system EIICB component [EC:2.7.1.-]
  Trehalose-specific II component
    K02777 crr; sugar PTS system EIIA component [EC:2.7.1.-]
    K02819 treB, treP; trehalose PTS system EIIBC or EIIBCA component [EC:2.7.1.201]
  N-Acetylmuramic acid-specific II component
    K02777 crr; sugar PTS system EIIA component [EC:2.7.1.-]
    K11192 murP; N-acetylmuramic acid PTS system EIICB component [EC:2.7.1.192]
  Alpha-glucoside-specific II component
    K02777 crr; sugar PTS system EIIA component [EC:2.7.1.-]
    K02750 glvC, malP, aglA; alpha-glucoside PTS system EIICB component [EC:2.7.1.208 2.7.1.-]
  Fructose-specific II component
    K02768 fruB; fructose PTS system EIIA component [EC:2.7.1.202]
    K02770 fruA; fructose PTS system EIIBC or EIIC component [EC:2.7.1.202]
    K02769 fruAb; fructose PTS system EIIB component [EC:2.7.1.202]
  Fructose-specific II-like component
    K11201 frvA; fructose-like PTS system EIIA component [EC:2.7.1.-]
    K11202 fryB; fructose-like PTS system EIIB component [EC:2.7.1.-]
    K11203 fryC, frvB; fructose-like PTS system EIIC or EIIBC or EIIABC component
  Mannitol-specific II component
    K02798 cmtB; mannitol PTS system EIIA component [EC:2.7.1.197]
    K02800 mtlA, cmtA; mannitol PTS system EIICBA or EIICB component [EC:2.7.1.197]
  2-O-A-Mannosyl-D-glycerate-specific II component
    K11200 mngA, hrsA; 2-O-A-mannosyl-D-glycerate PTS system EIIABC component [EC:2.7.1.195]
  Lactose-specific II component
    K02786 lacF; lactose PTS system EIIA component [EC:2.7.1.207]
    K02788 lacE; lactose PTS system EIICB component [EC:2.7.1.207]
  Cellobiose-specific II component
    K02759 celC, chbA; cellobiose PTS system EIIA component [EC:2.7.1.196 2.7.1.205]
    K02760 celA, chbB; cellobiose PTS system EIIB component [EC:2.7.1.196 2.7.1.205]
    K02761 celB, chbC; cellobiose PTS system EIIC component
  Glucitol/sorbitol-specific II component
    K02781 srlB; glucitol/sorbitol PTS system EIIA component [EC:2.7.1.198]
    K02782 srlE; glucitol/sorbitol PTS system EIIB component [EC:2.7.1.198]
    K02783 srlA; glucitol/sorbitol PTS system EIIC component
  Galactitol-specific II component
    K02773 gatA, sgcA; galactitol PTS system EIIA component [EC:2.7.1.200]
    K02774 gatB, sgcB; galactitol PTS system EIIB component [EC:2.7.1.200]
    K02775 gatC, sgcC; galactitol PTS system EIIC component
  Galactose-specific II component
    K20112 gatA; galactose PTS system EIIA component [EC:2.7.1.204]
    K20113 gatB; galactose PTS system EIIB component [EC:2.7.1.204]
    K20114 gatC; galactose PTS system EIIC component
  Mannose-specific II component
    K25814 manP; mannose PTS system EIIBCA component [EC:2.7.1.191]
  Mannose-specific II component
    K02794 manX; mannose PTS system EIIAB component [EC:2.7.1.191]
    K02793 manXa; mannose PTS system EIIA component [EC:2.7.1.191]
    K02795 manY; mannose PTS system EIIC component
    K02796 manZ; mannose PTS system EIID component
  Fructoselysine/glucoselysine-specific II component
    K19506 gfrA; fructoselysine/glucoselysine PTS system EIIA component [EC:2.7.1.-]
    K19507 gfrB; fructoselysine/glucoselysine PTS system EIIB component [EC:2.7.1.-]
    K19508 gfrC; fructoselysine/glucoselysine PTS system EIIC component
    K19509 gfrD; fructoselysine/glucoselysine PTS system EIID component
  Fructose-specific II component
    K11194 levD; fructose PTS system EIIA component [EC:2.7.1.202]
    K11195 levE; fructose PTS system EIIB component [EC:2.7.1.202]
    K11196 levF; fructose PTS system EIIC component
    K02771 levG; fructose PTS system EIID component
  Sorbose-specific II component
    K02812 sorF, sorA; sorbose PTS system EIIA component [EC:2.7.1.206]
    K02813 sorB; sorbose PTS system EIIB component [EC:2.7.1.206]
    K02814 sorA, sorC; sorbose PTS system EIIC component
    K02815 sorM, sorD; sorbose PTS system EIID component
  N-Acetylgalactosamine-specific II component
    K02744 agaF; N-acetylgalactosamine PTS system EIIA component [EC:2.7.1.-]
    K02745 agaV; N-acetylgalactosamine PTS system EIIB component [EC:2.7.1.-]
    K02746 agaW; N-acetylgalactosamine PTS system EIIC component
    K02747 agaE; N-acetylgalactosamine PTS system EIID component
  Galactosamine-specific II component
    K02744 agaF; N-acetylgalactosamine PTS system EIIA component [EC:2.7.1.-]
    K10984 agaB; galactosamine PTS system EIIB component [EC:2.7.1.-]
    K10985 agaC; galactosamine PTS system EIIC component
    K10986 agaD; galactosamine PTS system EIID component
  D-Glucosaminate-specific II component
    K17464 dgaA; D-glucosaminate PTS system EIIA component [EC:2.7.1.203]
    K17465 dgaB; D-glucosaminate PTS system EIIB component [EC:2.7.1.203]
    K17466 dgaC; D-glucosaminate PTS system EIIC component
    K17467 dgaD; D-glucosaminate PTS system EIID component
  Ascorbate-specific II component
    K02821 ulaC, sgaA; ascorbate PTS system EIIA or EIIAB component [EC:2.7.1.194]
    K02822 ulaB, sgaB; ascorbate PTS system EIIB component [EC:2.7.1.194]
    K03475 ulaA, sgaT; ascorbate PTS system EIIC component
  Nitrogen regulatory II component
    K02806 ptsN; nitrogen PTS system EIIA component [EC:2.7.1.-]
  EI/HPr/EIIA hybrid protein
    K05881 dhaM; phosphoenolpyruvate---glycerone phosphotransferase subunit DhaM [EC:2.7.1.121]

## Other transporters
Aquaporins and small neutral solute transporters [TC:1.A.8]
  Aquaporins
    K09863 AQP0, MIP; aquaporin-0
    K09864 AQP1; aquaporin-1
    K09865 AQP2; aquaporin-2
    K09866 AQP4; aquaporin-4
    K09867 AQP5; aquaporin-5
    K09868 AQP6; aquaporin-6
    K09869 AQP8; aquaporin-8
    K09870 AQP11; aquaporin-11
    K09871 AQP12; aquaporin-12
    K09884 AQPN; aquaporin rerated protein, invertebrate
    K09885 AQPF; aquaporin rerated protein, other eukaryote
    K09872 PIP; aquaporin PIP
    K09873 TIP; aquaporin TIP
    K09874 NIP; aquaporin NIP
    K09875 SIP; aquaporin SIP
    K06188 aqpZ, aqpM, AQP9; aquaporin
  Aquaglyceroporins or glycerol-uptake facilitators
    K09876 AQP3; aquaporin-3
    K08771 AQP7; aquaporin-7
    K09877 AQP9; aquaporin-9
    K09878 AQP10; aquaporin-10
    K09886 GLPN; aquaglyceroporin related protein, invertebrate
    K03441 GLP-F; aquaglyceroporin related protein, other eukaryote
    K02440 glpF; glycerol uptake facilitator
    K27261 pduF; propanediol uptake facilitator
    K28614 aqpS; aquaglyceroporin
Pores ion channels [TC:1]
  K10716 kch, trkA, mthK, pch; voltage-gated potassium channel
  K21867 AKT, KAT, GORK, SKOR; potassium channel
  K21862 DSC1, NaCP60E; voltage-gated cation channel
  K21864 CCH1; voltage-dependent calcium channel
  K08714 VGSC; voltage-gated sodium channel
  K21866 POLLUX, DMI1, CASTOR; ion channel POLLUX/CASTOR
  K08713 lctB; potassium channel LctB
  K08715 IRPC; inward rectifier potassium channel
  K03320 amt, AMT, MEP; ammonium transporter, Amt family
  K06579 RH, CD240; Rhesus blood group glycoprotein
  K21888 DHAR; glutathione dehydrogenase/transferase [EC:1.8.5.1 2.5.1.18]
  K00799 GST, gst; glutathione S-transferase [EC:2.5.1.18]
  K23790 GSTP; glutathione S-transferase P [EC:2.5.1.18]
  K03599 sspA, mglA; stringent starvation protein A
  K07114 yfbK; Ca-activated chloride channel homolog
  K21890 GHITM, DERP2, TMBIM5; growth hormone-inducible transmembrane protein
  K19416 yccA; modulator of FtsH protease
  K06212 focA; formate transporter
  K03459 focB; formate transporter
  K21993 fdhC; formate transporter
  K02598 nirC; nitrite transporter
  K21988 TMC; transmembrane channel-like protein
  K21989 TMEM63, CSC1; calcium permeable stress-gated cation channel
  K15464 BNIP3; BCL2/adenovirus E1B 19 kDa protein-interacting protein 3
  K15465 BNIP3L; BCL2/adenovirus E1B 19 kDa protein-interacting protein 3-like
  K04570 BCL2L1, bcl-xL; Bcl-2-like 1 (apoptosis regulator Bcl-X)
  K02159 BAX; apoptosis regulator BAX
  K14021 BAK, BAK1; Bcl-2 homologous antagonist/killer
  K02163 BCLW; apoptosis regulator BCL-W
  K20094 CED-9; cell death protein 9
  K03282 mscL; large conductance mechanosensitive channel
  K05802 mscK, kefA, aefA; potassium-dependent mechanosensitive channel
  K22051 mscM, bspA; miniconductance mechanosensitive channel
  K03442 mscS; small conductance mechanosensitive channel
  K22044 ybiO; moderate conductance mechanosensitive channel
  K16052 ynaI, mscMJ; MscS family membrane protein
  K16053 ybdG, mscM; miniconductance mechanosensitive channel
  K22047 MSL1_2_3; mechanosensitive ion channel protein 1/2/3
  K22048 MSL4S, MSY; mechanosensitive ion channel protein 4/5/6/7/8/9/10
  K07372 GJA1, CX43; gap junction alpha-1 protein
  K07612 GJA3, CX46; gap junction alpha-3 protein
  K07613 GJA4, CX37; gap junction alpha-4 protein
  K07617 GJA8, CX50; gap junction alpha-8 protein
  K07620 GJB1, CX32; gap junction beta-1 protein
  K07621 GJB2, CX26; gap junction beta-2 protein
  K07622 GJB3, CX31; gap junction beta-3 protein
  K07616 GJC1, GJA7, CX45; gap junction gamma-1 protein
  K07619 GJC2, GJA12, CX47; gap junction gamma-2 protein
  K07628 GJC3, GJE1, CX29; gap junction gamma-3 protein
  K07373 GJD2, CX36; gap junction delta-2 protein
  K07630 GJD4; gap junction delta-4 protein
  K22039 GJE1, CX23; gap junction epsilon-1 protein
  K22037 inx, zpg, ogre, shakB; innexin
  K03443 PANX1; pannexin 1
  K20857 PANX2_3; pannexin 2/3
  K28626 LRRC59; leucine-rich repeat-containing protein 59
  K06213 mgtE; magnesium transporter
  K07244 K07244; mgtE-like transporter
  K13360 FXYD1, PLM; FXYD domain-containing ion transport regulator 1
  K01538 FXYD2, ATP1G1; sodium/potassium-transporting ATPase subunit gamma (FXYD domain-containing ion transport regulator 2)
  K13361 FXYD3, MAT8; FXYD domain-containing ion transport regulator 3
  K13359 FXYD4, CHIF; FXYD domain containing ion transport regulator 4
  K13362 FXYD5, DYSAD; FXYD domain-containing ion transport regulator 5
  K13363 FXYD6; FXYD domain-containing ion transport regulator 6
  K08717 utp; urea transporter
  K22112 amiS; putative amide transporter protein
  K03191 ureI; acid-activated urea channel
  K02556 motA; chemotaxis protein MotA
  K02557 motB; chemotaxis protein MotB
  K21217 motX; sodium-type polar flagellar protein MotX
  K21218 motY; sodium-type flagellar protein MotY
  K03561 exbB; biopolymer transport protein ExbB
  K03559 exbD; biopolymer transport protein ExbD
  K03562 tolQ; biopolymer transport protein TolQ
  K03560 tolR; biopolymer transport protein TolR
  K03284 corA; magnesium transporter
  K16073 ALR, MNR; magnesium transporter
  K16074 zntB; zinc transporter
  K16075 MRS2, MFM1; magnesium transporter
  K22188 CLCC1; chloride channel CLIC-like protein 1
  K06466 MS4A1, CD20; B-lymphocyte antigen CD20
  K08090 MS4A2, FCER1B; high affinity immunoglobulin epsilon receptor subunit beta
  K22190 MS4A3S; membrane-spanning 4-domains subfamily A member 3/4/8/12/15/18
  K22191 MS4A5_6_7; membrane-spanning 4-domains subfamily A member 5/6/7
  K22189 MS4A10; membrane-spanning 4-domains subfamily A member 10
  K22192 MS4A14; membrane-spanning 4-domains subfamily A member 14
  K28656 TMEM176; transmembrane protein 176
  K22193 GPR89, GPHR; Golgi pH regulator
  K06199 crcB, FEX; fluoride exporter
  K13878 BEST1, VMD2; bestrophin-1
  K13879 BEST2, VMD2L1; bestrophin-2
  K13880 BEST3, VMD2L3; bestrophin-3
  K13881 BEST4, VMD2L2; bestrophin-4
  K22204 BEST; bestrophin, other
  K08994 yneE, BEST; ion channel-forming bestrophin family protein
  K22641 TTYH; protein tweety
  K05852 PLN; phospholamban
  K22642 SLN; sarcolipin
  K22643 MRLN; myoregulin
  K26466 STRIT1; sarcoplasmic/endoplasmic reticulum calcium ATPase regulator DWORF
  K26467 ALN; another-regulin
  K26470 NNAT; neuronatin
  K16059 STIM1; stromal interaction molecule 1
  K18196 STIM2; stromal interaction molecule 2
  K28657 CACFD; calcium channel flower
  K24013 TMEM38, TRIC; trimeric intracellular cation channel
  K28658 MYADM; myeloid-associated differentiation marker
  K21099 MARVELD3; MARVEL domain-containing protein 3
  K08363 merT; mercuric ion transport protein
  K08364 merP; periplasmic mercuric ion binding protein
  K19058 merC; mercuric ion transport protein
  K19059 merE; mercuric ion transport protein
  K28411 TMEM109, MG23; voltage-gated monoatomic cation channel TMEM109
  K28418 BRI3BP; BRI3-binding protein
  K28403 MDFI; MyoD family inhibitor
  K20858 MCU; calcium uniporter protein, mitochondrial
  K24915 TMEM175; TMEM175 potassium channel family protein
  K28913 FIG1; factor-induced gene 1 protein
  K23893 LHFPL; LHFPL tetraspan subfamily member protein
  K19738 CALHM1; calcium homeostasis modulator protein 1
  K19739 CALHM2S; calcium homeostasis modulator protein 2/4/5/6
  K19740 CALHM3; calcium homeostasis modulator protein 3
  K28813 KCH; low affinity K(+) transporter
  K13351 PEX11A; peroxin-11A
  K13352 PEX11B; peroxin-11B
  K13353 PEX11C; peroxin-11C
  K21891 TMCO1; calcium load-activated calcium channel
  K21892 MB; myoglobin
  K21893 NGB; neuroglobin
  K21894 CYGB; cytoglobin
  K26153 OTOP; proton channel OTOP
  K28624 ROMO1, MGR2; reactive oxygen species modulator 1
  K16302 CNNM; metal transporter CNNM
  K03699 tlyC; magnesium and cobalt exporter, CNNM family
  K26468 SMIM6, ELN; endoregulin
  K25860 PACC1; proton-activated chloride channel
  K26608 TMEM120; transmembrane protein 120
  K28709 SMIM1; small integral membrane protein 1
  K28710 SMIM2; small integral membrane protein 2
  K28812 P-TRPL, FLC, TRPR, PKD2; TRP-like calcium channel
  K28625 PHTF; protein PHTF
  K09476 ompF; outer membrane pore protein F
  K11929 phoE; outer membrane pore protein E
  K09475 ompC; outer membrane pore protein C
  K16076 nmpC, ompD; outer membrane porin protein LC
  K14062 ompN; outer membrane protein N
  K08720 ompU; outer membrane protein OmpU
  K18132 K18132, porA; major outer membrane protein P.IA
  K18133 K18133, porB; major outer membrane protein P.IB
  K10940 ompT; outer membrane protein OmpT
  K03162 ompA; major outer membrane protein
  K08719 K08719, porB; outer membrane protein B
  K02024 lamB; maltoporin
  K16077 scrY; sucrose porin
  K10124 bglH; carbohydrate-specific outer membrane porin
  K16079 omp31; outer membrane immunogenic protein
  K16080 mnoP; high affinity Mn2+ porin
  K07221 oprO_P; phosphate-selective porin OprO and OprP
  K16191 K16191, arfA; peptidoglycan-binding protein ArfA
  K03286 TC.OOP; OmpA-OmpF porin, OOP family
  K11934 ompX; outer membrane protein X
  K16078 ail; attachment invasion locus protein
  K06076 fadL; long-chain fatty acid transport protein
  K05517 tsx; nucleoside-specific channel-forming protein
  K07347 fimD, fimC, mrkC, htrE, cssD; outer membrane usher protein
  K12678 aidA-I, misL; autotransporter family porin
  K12679 icsA, virG; outer membrane protein IcsA
